ebastine
Mus musculus, Comparative Toxicogenomics Database, MeSH C058249

Interactions in context:
- ebastine inhibits the reaction [SLC22A5 gene mutant form affects the transport of and affects the abundance of Pyrilamine] (PMID 19821448)
